Pathway figure: Regulatory changes in the pathway of flavonoid biosynthesis between female and male flowers
Paper: Large-scale collection and annotation of gene models for date palm (Phoenix dactylifera, L.). Guangyu Zhang, et al. Plant Mol Biol. 2012 Aug;79(6):521-536. PMC3402680, F7

Caption: Regulatory changes in the pathway of flavonoid biosynthesis between female and male flowers. Colored rectangles correspond to genes involved in the pathway. Genes up-regulated in female flowers are highlighted in red over genes (in jade-green) detected in the pathway present in Arabidopsis but undetectable in our data due to lower sampling depth in our data
